Kinetic measurements of one enzymatic reaction
Bifidobacterium bifidum: endo-alpha-N-acetylgalactosaminidase (EC 3.2.1.97), nagBb (G5ELM1). Source: α-N-acetylgalactosaminidase from infant-associated bifidobacteria belonging to novel glycoside hydrolase family 129 is implicated in alternative mucin degradation pathway (PMID 22090027).
  - forward direction; recombinant; 37 °C; kcat 16.7 ± 0.35 s^-1, kcat/Km(GalNAc-alpha1-DMT) 980 M^-1 s^-1, Km(GalNAc-alpha1-DMT) 0.0171 ± 0.00021 M

Reaction: H2O + GalNAc-alpha1-DMT <-> N-Acetylgalactosamine + 4,6-Dimethoxy-1,3,5-triazin-2-ol (SABIO-RK)